Reaction catalysed:
- pyrazole + L-serine = 3-(pyrazol-1-yl)-L-alanine + H2O
Rhea reactions: pyrazole + L-serine = 3-(pyrazol-1-yl)-L-alanine + H2O (RHEA:24512)
Cofactors recorded on its proteins: pyridoxal 5'-phosphate (1)
Pathways recorded on its proteins:
- Amino-acid biosynthesis; L-cysteine biosynthesis; L-cysteine from L-serine (1)

Swiss-Prot proteins (1 in 1 organisms):
- Citrullus lanatus (Watermelon) (Citrullus vulgaris): Q43317

This is EC 4.2.1.50, pyrazolylalanine synthase.
Class: Lyases (EC 4.-.-.-) > Carbon-oxygen lyases (EC 4.2.-.-) > Hydro-lyases (EC 4.2.1.-)
